N-acyl-4-hydroxy-15-methylhexadecasphinganine (cpd40287) in ModelSEED biochemistry

formula C18H36NO4R, charge 0; SMILES *C(=O)N[C@@H](CO)[C@H](O)[C@H](O)CCCCCCCCCCC(C)C

Synonyms: N-acyl-(4-hydroxyl)-15-methylhexadecasphinganine

ChEBI 71234

Formed in:
- NADPH + O2 + H+ + N-acyl-15-methylhexadecasphinganine <=> H2O + NADP + N-acyl-4-hydroxy-15-methylhexadecasphinganine (rxn50322)
Consumed in:
- a 1,2-diacyl-sn-glycero-3-phosphocholine + N-acyl-4-hydroxy-15-methylhexadecasphinganine <=> a 1,2-diacyl-sn-glycerol + N-acyl-4-hydroxy-15-methylhexadecasphinganine-1-phosphocholine (rxn50324)